Regulon: HisR regulon
Species: Staphylococcus saprophyticus subsp. saprophyticus ATCC 15305
Database: RegPrecise 3
Biological process: Histidine biosynthesis
Effector: Histidine
Regulator family: TrpR
Regulator locus tag: SSP0883
Regulog: HisR - Staphylococcaceae
Regulator type: Transcription factor
Regulation mode: repressor
Size: 13 genes in 4 operons
Method: comparative genomics reconstruction; positions are relative to the first gene's start codon

Regulated operons:
- yuiF-SA0805. Site: TACTTTAGTTCGATAACGTG at -38 (score 4.5). Genes: yuiF (SSP1832): Histidine permease; SA0805 (SSP1831): putative esterase.
- SA0417. Site: CGCTTTAACGCAATAAAGCT at -47 (score 5.1). Genes: SA0417 (SSP2298): putative sodium-dependent transporter.
- hisZ-hisG-hisD-hisC-hisB-hisH-hisA-hisF-hisIE. Site: TACTTTAGTTCGGTAGAGAA at -49 (score 4.6). Genes: hisZ (SSP0431): ATP phosphoribosyltransferase regulatory subunit (EC 2.4.2.17); hisG (SSP0430): ATP phosphoribosyltransferase catalytic subunit (EC 2.4.2.17); hisD (SSP0429): Histidinol dehydrogenase (EC 1.1.1.23); hisC (SSP0428): Histidinol-phosphate aminotransferase (EC 2.6.1.9); hisB (SSP0427): Imidazoleglycerol-phosphate dehydratase (EC 4.2.1.19); hisH (SSP0426): Imidazole glycerol phosphate synthase amidotransferase subunit (EC 2.4.2.-); hisA (SSP0425): Phosphoribosylformimino-5-aminoimidazole carboxamide ribotide isomerase (EC 5.3.1.16); hisF (SSP0424): Imidazole glycerol phosphate synthase cyclase subunit (EC 4.1.3.-); hisIE (SSP0423): Phosphoribosyl-AMP cyclohydrolase (EC 3.5.4.19) / Phosphoribosyl-ATP pyrophosphatase (EC 3.6.1.31).
- hisR. Site: CACTTTAATGTACTAATACG at -61 (score 5.1). Genes: hisR (SSP0883): Predicted histidine repressor, TrpR family.
